MNXR180103: TR_met1099_c_r

Reaction: a reduced ferredoxin [iron-sulfur] cluster (MNXM169) [side 1] = a reduced ferredoxin [iron-sulfur] cluster (MNXM169) [side 2]
Mass and charge balanced. Transport between compartments.

The same reaction in each source database:
- ModelSEED rxn32106 (TR_met1099_c_r): Reducedferredoxin [inside] = Reducedferredoxin [outside]
- ModelSEED rxn32109 (TR_met1099_c_x): Reducedferredoxin [inside] = Reducedferredoxin [outside]
- ModelSEED rxn34179 (JM_Cre_775): Reducedferredoxin [inside] = Reducedferredoxin [outside]
- ModelSEED rxn34180 (JM_Cre_777): Reducedferredoxin [inside] = Reducedferredoxin [outside]
